Summary of glutathione (l-Gamma-glutamyl-l-cysteinylglycine, GSH) homeostasis pathway identified in C
Genomic analyses reveal a conserved glutathione homeostasis pathway in the invertebrate chordate Ciona intestinalis. Gerardo M. Nava, et al. Physiol Genomics. 2009 Nov;39(3):183-194. PMC2789670, F5

Summary of glutathione (l-γ-glutamyl-l-cysteinylglycine, GSH) homeostasis pathway identified in C. intestinalis including gene products (highlighted in gray) contributing to the biosynthesis of glutathione [GCLC, GCLM, GSS, GGT1, xCT (SLC7A11)], its use as a redox buffer [GLRX, GPX1, GSR], and as a conjugate in phase II detoxification [GSTA1, GSTM1, GSTP1, MRP2 (ABCC2)], as well as known transcriptional regulators [NRF2 (NFE2l2), KEAP1, MAFF, BACH1, LXRA (NR1H3), FXR (NR1H4), and RXRA]. ARE, antioxidant response element; HRE, hormone response element.

Text mining of the figure suggests these Homo sapiens genes: KEAP1, BACH1, MAFF, GCLM, GCLC, GSS, GSR, GLRX
